Source: MetaCyc pathway diagram

Processes:
1. 5 malonyl-CoA + 5 H+ => H2O + 5 coenzyme A + 5 CO2 + 5,7-dihydroxy-2-methylchromone
   catalysed by: pentaketide chromone synthase

Pathway name: pentaketide chromone biosynthesis

Identifier: PWY-12
